Intact and Impaired Efferocytosis in Prostate CancerMFG-E8-mediated efferocytosis can induce M2 polarization of tumor-associated macrophages through the STAT3/SOCS3 pathway
Efferocytosis and Its Associated Cytokines: A Light on Non-tumor and Tumor Diseases?. Danfeng Lin, et al. Mol Ther Oncolytics. 2020 Jun 26;17:394-407. PMC7186127, F4

The Role of Intact and Impaired Efferocytosis in Prostate CancerMFG-E8-mediated efferocytosis can induce M2 polarization of tumor-associated macrophages through the STAT3/SOCS3 pathway. Additionally, cytokines CXCL5 and IL-6 enhance M2 polarization, leading to tumor growth and bone metastasis of prostate cancer. Impairing efferocytosis by trabectedin administration or CXCL5 deficiency can suppress tumor size and bone metastasis.

Automatic matches of the figure's words to Homo sapiens gene names (unchecked): MFGE8, IL6
